Mir668 PMID:30325740
Organism: Mus musculus
Type: Gene Ontology causal activity model

Activities:
1. activity of Mir668 [mutant phenotype: PMID 30325740]
   is causally upstream of or within, negative effect (-) apoptotic process [mutant phenotype: PMID 30325740] (in renal tubular cells)

2. activity of Mir668 [direct assay: PMID 30325740]
   is causally upstream of or within cellular response to hypoxia [direct assay: PMID 30325740]

3. activity of Mir668 [mutant phenotype: PMID 30325740]
   is causally upstream of or within mitochondrion organization [mutant phenotype: PMID 30325740]

4. activity of Mir668 [mutant phenotype: PMID 30325740]
   is causally upstream of or within, negative effect (-) step 5 (gene expression) [mutant phenotype: PMID 30325740] (In renal cells and mouse kidneys, miR-668 mimic suppressed MTP18, whereas anti– miR-668 increased MTP18 expression)

5. gene expression
   input: Mtfp1 [PMID 30325740]
   In renal cells and mouse kidneys, miR-668 mimic suppressed MTP18, whereas anti– miR-668 increased MTP18 expression

6. activity of Mir668 [direct assay: PMID 30325740]
   is causally upstream of or within miRNA-mediated post-transcriptional gene silencing [direct assay: PMID 30325740] (124 protein-coding genes)

7. activity of Mtfp1 [mutant phenotype: PMID 30325740]
   is causally upstream of or within mitochondrion organization [mutant phenotype: PMID 30325740]

8. activity of Mtfp1 [mutant phenotype: PMID 30325740]
   is causally upstream of or within apoptotic process [mutant phenotype: PMID 30325740]
Other statements:
- Mir668
- Mtfp1
- gene expression
- molecular_function

Gene products: Mir668, Mtfp1